MNXR186558: galactonate dehydratase

Reaction: D-galactonate (MNXM1734) = H2O (WATER)
Not balanced or not checked.
Compounds:
- D-galactonate (MNXM1734; chebi:12931), C6H11O7, charge -1, SMILES O=C([O-])[C@H](O)[C@@H](O)[C@@H](O)[C@H](O)CO
- H2O (WATER; mnx:WATER), H2O, charge 0, SMILES [H]O[H]
EC numbers: 4.2.1.6 (galactonate dehydratase)

The same reaction in each source database:
- ModelSEED rxn45881: D-Galactonate = H2O
